6-hydroxymethyl-dihydropterin diphosphate biosynthesis I (MetaCyc pathway; reactions matched in BKMS-react)

1. 7,8-dihydroneopterin = 6-(hydroxymethyl)-7,8-dihydropterin + glycolaldehyde
   enzyme: dihydroneopterin aldolase (EC 4.1.2.25) [Saccharomyces cerevisiae S288C FOL1; Escherichia coli K-12 folB; Arabidopsis thaliana FOLB1, FOLB2, FOLB3; Bacillus subtilis subsp. subtilis str. 168 folB]
   note: natural substrates
   ids: KEGG R03504; MetaCyc H2NEOPTERINALDOL-RXN; SABIO-RK 3293; BRENDA BR357
2. 7,8-Dihydroneopterin + Orthophosphate <=> Dihydroneopterin phosphate + H2O
   enzyme:  (EC 3.6.1)
   note: natural substrates
   ids: KEGG R04621; MetaCyc DIHYDRONEOPTERIN-MONO-P-DEPHOS-RXN
3. ATP + 6-hydroxymethyl-7,8-dihydropterin = AMP + 6-hydroxymethyl-7,8-dihydropterin diphosphate
   enzyme: 2-amino-4-hydroxy-6-hydroxymethyldihydropteridine diphosphokinase (EC 2.7.6.3) [Saccharomyces cerevisiae S288C FOL1; Escherichia coli K-12 folK; Arabidopsis thaliana CytHPPK/DHPS, MitHPPK/DHPS; Bacillus subtilis subsp. subtilis str. 168 folK]
   note: natural substrates
   ids: KEGG R03503; MetaCyc H2PTERIDINEPYROPHOSPHOKIN-RXN; SABIO-RK 3292; BRENDA BR47856
4. GTP + H2O = formate + 7,8-dihydroneopterin 3'-triphosphate
   enzyme: GTP cyclohydrolase I (EC 3.5.4.16) [Homo sapiens GCH1; Mus musculus Gch1; Saccharomyces cerevisiae S288C FOL2; Escherichia coli K-12 folE; Arabidopsis thaliana GCH1; Bacillus subtilis subsp. subtilis str. 168 folE, folE2]
   note: four-step reaction (see R00428+R05046+R05048+R04639); natural substrates
   ids: KEGG R00424; MetaCyc GTP-CYCLOHYDRO-I-RXN; SABIO-RK 9177; BRENDA BR22737
5. 7,8-dihydroneopterin 3'-triphosphate + H2O = 7,8-dihydroneopterin 3'-phosphate + diphosphate
   enzyme: no enzyme assigned; dihydroneopterin triphosphate diphosphatase (EC 3.6.1.67) [Escherichia coli K-12 nudB; Arabidopsis thaliana NUDT1]
   note: natural substrates
   ids: KEGG R04638; MetaCyc H2NEOPTERINP3PYROPHOSPHOHYDRO-RXN; SABIO-RK 10428; BRENDA BR51137
Gene names in square brackets are Swiss-Prot proteins with that EC number.